(GlcNAc)3 (LFuc)2 (Man)3
KEGG glycan G05519

Properties:
- Mass: 1406.3
- Composition: (GlcNAc)3 (LFuc)2 (Man)3

Cross-references:
- CCSD
- GlyTouCan: G28654UV
- JCGGDB: JCGG-STR011727
